MNXR203521: reaction in the MetaNetX namespace

Reaction: UDP (MNXM1102128) + verapyrone B (MNXM1411941) + 2 H(+) (MNXM1) = UDP-alpha-D-galactose (MNXM1104754) + verapyrone B aglycone (MNXM1411940)
Mass and charge balanced.
Compounds:
- UDP (MNXM1102128; chebi:58223), C9H11N2O12P2, charge -3, SMILES O=C1C=CN([C@@H]2O[C@H](COP(=O)([O-])OP(=O)([O-])[O-])[C@@H](O)[C@H]2O)C(=O)N1
- verapyrone B (MNXM1411941; chebi:232031), C34H53O9, charge -1, SMILES CCCCCCC(C)C/C(C)=C\C(C)/C=C(C)/C=C/C(O)C(C)(C)C1=CC([O-])=C([C@@H]2O[C@H](CO)[C@H](O)[C@H](O)[C@H]2O)C(=O)O1
- H(+) (MNXM1; mnx:PROTON), H, charge 1, SMILES [H+]
- UDP-alpha-D-galactose (MNXM1104754; chebi:66914), C15H22N2O17P2, charge -2, SMILES O=C1C=CN([C@@H]2O[C@H](COP(=O)([O-])OP(=O)([O-])O[C@H]3O[C@H](CO)[C@H](O)[C@H](O)[C@H]3O)[C@@H](O)[C@H]2O)C(=O)N1
- verapyrone B aglycone (MNXM1411940; chebi:232030), C28H44O4, charge 0, SMILES CCCCCCC(C)C/C(C)=C\C(C)/C=C(C)/C=C/C(O)C(C)(C)C1=CC(O)=CC(=O)O1

The same reaction in each source database:
- Rhea 82199: verapyrone B aglycone + UDP-alpha-D-galactose = verapyrone B + UDP + 2 H(+)
